trans-2-Enoyl-OPC4-CoA (cpd15052) in ModelSEED biochemistry

formula C35H50N7O18P3S, charge -4, mass 982.0; SMILES CC/C=C\C[C@@H]1C(=O)CC[C@@H]1C/C=C/C(=O)SCCNC(=O)CCNC(=O)[C@H](O)C(C)(C)COP(=O)([O-])OP(=O)([O-])OC[C@H]1O[C@@H](n2cnc3c(N)ncnc32)[C@H](O)[C@@H]1OP(=O)([O-])[O-]; InChIKey QSAQFDYWYNLXEC-GUQXGGMCSA-J

KEGG C16336

Formed in:
- 3-Hydroxy-OPC4-CoA <=> H2O + trans-2-Enoyl-OPC4-CoA (rxn07687, EC 4.2.1.17, 4.2.1.74)
Consumed in:
- FADH2 + trans-2-Enoyl-OPC4-CoA => FAD + OPC4-CoA (rxn07686, EC 1.3.3.6)